Pathway figure: High-energy donor UDP-GlcNAc is provided by the hexosamine biosynthetic pathway (HBP) and is connected to UDP-GalNAc and CMP-NeuAc
Paper: The Many Ways by Which O-GlcNAcylation May Orchestrate the Diversity of Complex Glycosylations. James Biwi, et al. Molecules. 2018 Nov;23(11):2858. PMC6278486, F3
Text mining of the figure suggests these Homo sapiens genes: GPI, OGA, OGT, NANS, GNE, GALE, NANP

Caption: The high-energy donor UDP-GlcNAc is provided by the hexosamine biosynthetic pathway (HBP) and is connected to UDP-GalNAc and CMP-NeuAc. A fraction of the glucose enters the HBP for the production of UDP-GlcNAc, which is used for glycosylation processes, including O-GlcNAcylation. HBP is supplied by many sources of nutrients, making HBP flux an indicator of nutritional status. Glucosamine by-passes the rate-limiting enzyme of HBP, GFAT, and N-acetylglucosamine is recycled by the GlcNAc salvage pathway. Starting from UDP-GlcNAc, UDP-GalNAc is generated by epimerization, and CMP-NeuAc is synthesized through a series of enzymatic reactions. HK, hexokinase; GPI, glucose-6-phosphate isomerase; GFAT, glutamine:fructose-6-phosphate amidotransferase; GNA, GlcNH2-6-phosphate-N-acetyltransferase; AGM1, phospho-GlcNAc mutase; UGPP, UDP-GlcNAc pyrophosphorylase; NAGK, GlcNAc kinase; GNK, GlcNH2 kinase; OGT, O-GlcNAc transferase; OGA, O-GlcNAcase; GNE, UDP-GlcNAc 2-epimerase (+ManNAc kinase); NANS, NeuAc-9-phosphate synthase; NANP, NeuAc-9-phosphate phosphatase; CMAP, CMP-NeuAc synthase.
